EC 3.1.4.48: dolichylphosphate-glucose phosphodiesterase

Reaction catalysed:
- a di-trans,poly-cis-dolichyl beta-D-glucosyl phosphate + H2O = a di-trans,poly-cis-dolichyl phosphate + D-glucose + H(+)
Class: Hydrolases (EC 3.-.-.-) > Acting on ester bonds (EC 3.1.-.-) > Phosphoric diester hydrolases (EC 3.1.4.-)
Rhea reactions: a di-trans,poly-cis-dolichyl beta-D-glucosyl phosphate + H2O = a di-trans,poly-cis-dolichyl phosphate + D-glucose + H(+) (RHEA:13857)
